N(6)-methyl-L-lysyl(9)-[histone H3] (cpd42898) in ModelSEED biochemistry

Formed in:
- O2 + 2-Oxoglutarate + N(6),N(6)-dimethyl-L-lysyl(9)-[histone H3] <=> CO2 + Succinate + Formaldehyde + N(6)-methyl-L-lysyl(9)-[histone H3] (rxn54817)
- 2 O2 + 2 2-Oxoglutarate + N(6),N(6),N(6)-trimethyl-L-lysyl(9)-[histone H3] <=> 2 CO2 + 2 Succinate + 2 Formaldehyde + N(6)-methyl-L-lysyl(9)-[histone H3] (rxn54819)
- S-Adenosyl-L-methionine + L-lysyl(9)-[histone H3] <=> S-Adenosyl-homocysteine + H+ + N(6)-methyl-L-lysyl(9)-[histone H3] (rxn54839)
Consumed in:
- O2 + 2-Oxoglutarate + N(6)-methyl-L-lysyl(9)-[histone H3] <=> CO2 + Succinate + Formaldehyde + L-lysyl(9)-[histone H3] (rxn54818)
- S-Adenosyl-L-methionine + N(6)-methyl-L-lysyl(9)-[histone H3] <=> S-Adenosyl-homocysteine + H+ + N(6),N(6)-dimethyl-L-lysyl(9)-[histone H3] (rxn54840)